GULP1 (Homo sapiens): relations recorded in Comparative Toxicogenomics Database
Gene-to-gene relations here were derived automatically, often by joining two papers through a shared chemical. They need not mean that one gene acts on the other.

GULP1 has its expression controlled by EGF [PMID 24758408]; FGF2 [PMID 37664457]; NOG [PMID 27188386]; PPARA [PMID 19710929].
GULP1 has its state changed by AQP7 [PMID 11972053, 32406909]; AQP9 [PMID 11972053, 19341753, 32406909]; AS3MT [PMID 28537708, 32406909]; CTSL [PMID 23968587, 32406909]; GSTO1 [PMID 16930657, 32406909]; PNP [PMID 12928150, 19248796, 32406909]; SLCO1B1 [PMID 16479312, 32406909].
GULP1 is affected by (-)-epigallocatechin 3-gallate [PMID 16084531]; 14-Deoxy-11,12-didehydroandrographolide [PMID 22101062]; 17beta-estradiol [PMID 19167446, 21185374, 23397585, 24758408]; 3,3',5-triiodo-L-thyronine [PMID 23397585]; 3-methylcholanthrene [PMID 23397585]; Copper [PMID 20971185]; Enterolactone [PMID 19167446]; Lactic Acid [PMID 30851411]; N(alpha)-methyl-L-tryptophan [PMID 31054353]; N-acetyl-L-cysteine [PMID 16084531]; O-methyleugenol [PMID 32234424]; Selenium [PMID 19244175]; aflatoxin B1 [PMID 20106945, 22100608, 25378103, 27153756]; aflatoxin M1 [PMID 30928695]; all-trans-retinoic acid [PMID 20530235, 23724009]; amitrole [PMID 23397585]; aristolochic acid A [PMID 33212167]; arsenite(3-) [PMID 32406909]; atrazine [PMID 22378314]; benzo[a]pyrene [PMID 20713471, 21714911, 27901495, 32234424]; benzo[a]pyrene diol epoxide I [PMID 20018196]; bisphenol A [PMID 31601247]; butanal [PMID 26079696]; carbamazepine [PMID 25979313]; cisplatin [PMID 21858171, 22023808, 27392435].
GULP1 is affected by copper(II) sulfate [PMID 19549813]; coumestrol [PMID 19167446]; cyclosporin A [PMID 20106945, 25562108, 27989131]; diallyl trisulfide [PMID 34995734]; dimethoate [PMID 23397585]; disodium selenite [PMID 18175754]; dorsomorphin [PMID 27188386]; doxorubicin [PMID 16001973, 29803840]; ethanol [PMID 23378141]; fenvalerate [PMID 23397585]; folic acid [PMID 21867686]; fulvestrant [PMID 31601247]; graphene oxide [PMID 33219560, 33219585]; mercury dibromide [PMID 26272509, 27188386]; methimazole [PMID 23397585]; methylmercury chloride [PMID 28001369]; nickel sulfate [PMID 22714537]; phenylmercury acetate [PMID 26272509, 27188386]; pirinixic acid [PMID 19710929]; piroxicam [PMID 21858171]; potassium chromate [PMID 22714537]; quercetin [PMID 21632981]; silicon dioxide [PMID 25895662]; sodium arsenite [PMID 22714537, 34032870]; sunitinib [PMID 31533062].
GULP1 is affected by temozolomide [PMID 31758290]; tert-butyl hydroperoxide [PMID 15336504]; thimerosal [PMID 27188386]; trichostatin A [PMID 24935251]; valproic acid [PMID 25979313, 28001369, 29154799].
GULP1 is in a complex with G3BP1.